# Q9CQI1
Organism: Mus musculus

Receptors in cell-cell communication lists:
1. Cd93 (Complement component C1q receptor): listed by OmniPath ligrecextra; PMID 9476117
2. G3X8Y8: listed by OmniPath ligrecextra; PMID 11724772